# NikR regulon

Organism: Azospirillum sp. B510
Source: RegPrecise 3
Regulator type: Transcription factor
Regulation mode: repressor
Size: 6 genes in 2 operons
Method: comparative genomics reconstruction; positions are relative to the first gene's start codon

Regulated operons:
- nikA-nikB-nikC-nikD-nikE. Site: GTATGAT-(14)-ATCATAC at -126 (score 7.7). Genes: nikA (AZL_008770): Nickel ABC transporter, periplasmic nickel-binding protein NikA (TC 3.A.1.5.3); nikB (AZL_008780): Nickel transport system permease protein NikB (TC 3.A.1.5.3); nikC (AZL_008790): Nickel transport system permease protein NikC (TC 3.A.1.5.3); nikD (AZL_008800): Nickel transport ATP-binding protein NikD (TC 3.A.1.5.3); nikE (AZL_008810): Nickel transport ATP-binding protein NikE (TC 3.A.1.5.3).
- nikR. Site: GTATGAT-(14)-ATCATAC at -73 (score 7.7). Genes: nikR (AZL_008760): Nickel-responsive repressor NikR, CopG family.

Biological process: Nickel homeostasis
Effector: Nickel ion, (Ni2+)
Regulator family: NikR
Regulator locus tag: AZL_008760
Regulog: NikR - Rhodospirillales
